Terpenoid backbone biosynthesis in an organism that the file does not name
Subsystem of OptFlux repository model iMF721, a genome-scale metabolic model of an organism that the file does not name. It holds 12 reactions and 8 genes.
The model file names no subsystems; reactions are grouped by the subsystem or pathway that their identifiers have in BiGG, VMH, KEGG or MetaCyc, so a group may be only a fragment of its pathway.

1. 1-Deoxy-D-xylulose-5-phosphate isomeroreductase, EC 1.1.1.267
   NADP + 2-C-methyl-D-erythritol4-phosphate <-> NADPH + H+ + 1-deoxy-D-xylulose5-phosphate  (cytosol)
   Genes: PSHAa2030

2. CTP: 2-C-Methyl-D-erythritol 4-phosphate cytidylyltransferase, EC 2.7.7.60
   CTP + 2-C-methyl-D-erythritol4-phosphate <-> PPi + 4--cytidine5-diphospho-2-C-methyl-D-erythritol  (cytosol)
   Genes: PSHAa0684

3. ATP: 4-(Cytidine 5'-diphospho)-2-C-methyl-D-erythritol, EC 2.7.1.148
   ATP + 4--cytidine5-diphospho-2-C-methyl-D-erythritol <-> ADP + 2-phospho-4--cytidine5-diphospho-2-C-methyl-D-erythritol  (cytosol)
   Genes: PSHAa1055

4. 2-Phospho-4-(cytidine 5'-diphospho)-2-C-methyl-D-erythritol, EC 4.6.1.12
   2-phospho-4--cytidine5-diphospho-2-C-methyl-D-erythritol <-> CMP + 2-C-methyl-D-erythritol2-4-cyclodiphosphate  (cytosol)
   Genes: PSHAa0685

5. 1-hydroxy-2-methyl-2-(E)-butenyl 4-diphosphate reductase (ipdp), EC 1.17.1.2
   NADH + H+ + 1-Hydroxy-2-methyl-2-butenyl 4-diphosphate <-> H2O + NAD + Isopentenyldiphosphate  (cytosol)
   Genes: PSHAa0921

6. trans,trans-Farnesyl-diphosphate:isopentenyl-diphosphate, EC 2.5.1.29
   Isopentenyldiphosphate + Farnesyldiphosphate -> PPi + Geranylgeranyl diphosphate  (cytosol)
   Genes: (PSHAa2657) or (PSHAa2365)

7. Geranyl-diphosphate:isopentenyl-diphosphate geranyltrans-transferase, EC 2.5.1.10
   Isopentenyldiphosphate + Geranyldiphosphate -> PPi + Farnesyldiphosphate  (cytosol)
   Genes: (PSHAa2657 and PSHAa2365) or (PSHAa2365)

8. di-trans,poly-cis-Decaprenyl-diphosphate:isopentenyl-diphosphate, EC 2.5.1.31
   7 Isopentenyldiphosphate + trans,trans,cis-Geranylgeranyl diphosphate -> 7 PPi + Bactoprenyl diphosphate  (cytosol)
   Genes: PSHAa2032

9. Dimethylallyl-diphosphate:isopentenyl-diphosphate, EC 2.5.1.10
   Isopentenyldiphosphate + DMAPP -> PPi + Geranyldiphosphate  (cytosol)
   Genes: (PSHAa2657 and PSHAa2365) or (PSHAa2365)

10. 1-hydroxy-2-methyl-2-(E)-butenyl 4-diphosphate reductase (dmpp), EC 1.17.1.2
   NADH + H+ + 1-Hydroxy-2-methyl-2-butenyl 4-diphosphate <-> H2O + NAD + DMAPP  (cytosol)
   Genes: PSHAa0921

11. dimethyallyl diphosphate:NADP+ oxidoreductase, EC 1.17.1.2
   H2O + NADP + DMAPP <-> NADPH + H+ + 1-Hydroxy-2-methyl-2-butenyl 4-diphosphate  (cytosol)
   Genes: PSHAa0921

12. isopentenyl-diphosphate:NAD(P)+ oxidoreductase, EC 1.17.1.2
   NADPH + H+ + 1-Hydroxy-2-methyl-2-butenyl 4-diphosphate -> H2O + NADP + Isopentenyldiphosphate  (cytosol)
   Genes: PSHAa0921